# Hyperphenylalaninemia Due to 6-Pyruvoyltetrahydropterin Synthase Deficiency (ptps) (SMP0000488, PW000464)

Organism: Homo sapiens
Category: Metabolite Pathway / Disease

## Reactions
1. Guanosine triphosphate + Water => Formic acid + Formamidopyrimidine nucleoside triphosphate; catalyst: GTP cyclohydrolase (GCH1, GCHFR); EC 3.5.4.16; in Cytosol
2. Formamidopyrimidine nucleoside triphosphate + Water => Formic acid + 2,5-Diaminopyrimidine nucleoside triphosphate; catalyst: GTP cyclohydrolase (GCH1, GCHFR); EC 3.5.4.16; in Cytosol
3. 2,5-Diaminopyrimidine nucleoside triphosphate => 2,5-Diamino-6-(5'-triphosphoryl-3',4'-trihydroxy-2'-oxopentyl)-amino-4-oxopyrimidine; catalyst: GTP cyclohydrolase (GCH1, GCHFR); EC 3.5.4.16; in Cytosol
4. 2,5-Diamino-6-(5'-triphosphoryl-3',4'-trihydroxy-2'-oxopentyl)-amino-4-oxopyrimidine => Dihydroneopterin triphosphate + Water; catalyst: GTP cyclohydrolase (GCH1, GCHFR); EC 3.5.4.16; in Cytosol
5. Transport: Dihydroneopterin triphosphate [Mitochondrial Matrix] => Dihydroneopterin triphosphate [Cytoplasm]
6. Dihydroneopterin triphosphate => Dyspropterin + PPPi; catalyst: 6-pyruvoyl tetrahydrobiopterin synthase (PTS); EC 4.2.3.12; in Cytosol
7. Transport: Dyspropterin [Cytoplasm] => Dyspropterin [Mitochondrial Matrix]
8. Dyspropterin + NADP => 6-Lactoyltetrahydropterin + NADPH; catalyst: Aldose reductase (AKR1B1); EC 1.1.1.21; in Cytosol
9. NAD + 6-Lactoyltetrahydropterin <=> 1-hydroxy-2-Oxopropyl tetrahydropterin + NADH; catalyst: Sepiapterin reductase (SPR); EC 1.1.1.153; in Cytosol
10. 6-Lactoyltetrahydropterin + NADP => Tetrahydrobiopterin + NADPH; catalyst: Sepiapterin reductase (SPR); EC 1.1.1.153; in Cytosol
11. NADP + Tetrahydrobiopterin + Water => 7,8-Dihydroneopterin + NADPH; catalyst: Dihydrofolate reductase (DHFR); EC 1.5.1.3; in Cytosol
12. 7,8-Dihydroneopterin => Neopterin; in Cytosol
13. 7,8-Dihydroneopterin + NADPH => NADP + Sepiapterin; catalyst: Carbonyl reductase [NADPH] 1 (CBR1); in Cytosol
14. 7,8-Dihydroneopterin + NADP => NADPH + Sepiapterin; catalyst: Sepiapterin reductase (SPR); EC 1.1.1.153; in Cytosol
15. NADP + Tetrahydrobiopterin => Dihydrobiopterin + NADPH; catalyst: Dihydropteridine reductase (QDPR); EC 1.5.1.34; in Cytosol
16. 6-Lactoyltetrahydropterin => Sepiapterin; in Cytosol
17. Dyspropterin + NADP => 6-Lactoyltetrahydropterin + NADPH; catalyst: Carbonyl reductase [NADPH] 1 (CBR1); in Cytosol
18. Dyspropterin + NADP => 1-hydroxy-2-Oxopropyl tetrahydropterin + NADPH; catalyst: Sepiapterin reductase (SPR); EC 1.1.1.153; in Cytosol
19. Dyspropterin + NADP => 6-Lactoyltetrahydropterin + NADPH; catalyst: Sepiapterin reductase (SPR); EC 1.1.1.153; in Cytosol

## Linked pathways
Purine Metabolism (SMP0000050) via Guanosine triphosphate

## Proteins
Dihydrofolate reductase (DHFR, P00374); GTP cyclohydrolase 1 feedback regulatory protein (GCHFR, P30047); Sepiapterin reductase (SPR, P35270); 6-pyruvoyl tetrahydrobiopterin synthase (PTS, Q03393); Carbonyl reductase [NADPH] 1 (CBR1, P16152); Dihydropteridine reductase (QDPR, P09417); Aldose reductase (AKR1B1, P15121); GTP cyclohydrolase 1 (GCH1, P30793)

## Metabolites
1-hydroxy-2-Oxopropyl tetrahydropterin; 2,5-Diamino-6-(5'-triphosphoryl-3',4'-trihydroxy-2'-oxopentyl)-amino-4-oxopyrimidine; 2,5-Diaminopyrimidine nucleoside triphosphate; 6-Lactoyltetrahydropterin; 7,8-Dihydroneopterin; Dihydrobiopterin; Dihydroneopterin triphosphate; Dyspropterin; Formamidopyrimidine nucleoside triphosphate; Formic acid; Guanosine triphosphate; NAD; NADH; NADP; NADPH; Neopterin; PPPi; Sepiapterin; Tetrahydrobiopterin; Water

## Description
BH4-deficient hyperphenylalaninemia has several causes. One such cause is a PTS deficiency resultant from a genetic mutation. (In particular, a mutation in the gene encoding 6-pyruvoyl-tetrahydropterin synthase.) The mutation is autosomal recessive. Common symptoms include: muscular hypotonia, ataxia, bradykinesia, choreoathetosis, depressivity, dysphagia, hyperkinesis, hypsarrhythmia, myoclonus, and others. BH4 is a cofactor involved in many things and associated with neurotransmitter synthesis. In short, the reduction of levels of BH4 creates issues in the metabolism of phenylalanine. This cascade of reactions produces the aforementioned symptoms.

## References
PMID 3366132, PMID 7698774, PMID 10727395, PMID 19234759, PMID 21550412, PMID 16338639, PMID 1520321, PMID 8068008, PMID 14702039, PMID 16572171